# ATP:[protein]-L-tyrosine O-phosphotransferase
KEGG reaction R02584

Equation:
ATP + Protein tyrosine <=> ADP + Protein tyrosine phosphate

Compounds:
ATP (C00002, C10H16N5O13P3)
ADP (C00008, C10H15N5O10P2)
Protein tyrosine (C00585, C10H10N2O3R2)
Protein tyrosine phosphate (C01167, C10H11N2O6PR2)

Substrate-product pairs:
ATP / ADP (RC00002)
Protein tyrosine / Protein tyrosine phosphate (RC00151)

Enzymes:
receptor protein-tyrosine kinase (EC 2.7.10.1)
non-specific protein-tyrosine kinase (EC 2.7.10.2)
bacterial tyrosine kinase (EC 2.7.10.3)
dual-specificity kinase (EC 2.7.12.1)
mitogen-activated protein kinase kinase (EC 2.7.12.2)

Cross-references:
RHEA: 10599
